(+)-kolavelool synthase
KEGG ortholog K22313
EC: 3.1.7.12

[Reactions catalysed]
  (+)-Kolavenyl diphosphate + H2O <=> (+)-Kolavelool + Diphosphate (R11787)

[Functional classification]
  KEGG Orthology (KO) > Not Included in Pathway or Brite > Unclassified: metabolism > Enzymes with EC numbers
  Enzymes > 3. Hydrolases > 3.1  Acting on ester bonds > 3.1.7  Diphosphoric-monoester hydrolases > 3.1.7.12  (+)-kolavelool synthase

[References]
  Nakano C et al. Identification of a new diterpene biosynthetic gene cluster that produces O-methylkolavelool in Herpetosiphon aurantiacus. Chembiochem 16:772-81 (2015) doi:10.1002/cbic.201402652
